Organism: Paenibacillus sp. JDR-2
Source: RegPrecise 3
Regulator type: Transcription factor
Regulation mode: repressor
Size: 8 genes in 1 operons
Method: comparative genomics reconstruction; positions are relative to the first gene's start codon

Regulated operons:
Operon hisZ-hisG-hisD-hisB-hisH-hisF-hisIE-hisJ
  Site: CACTTTAATATACTAAAGTA at -37 (score 5.6)
  hisZ (Pjdr2_0159): ATP phosphoribosyltransferase regulatory subunit (EC 2.4.2.17)
  hisG (Pjdr2_0160): ATP phosphoribosyltransferase catalytic subunit (EC 2.4.2.17)
  hisD (Pjdr2_0161): Histidinol dehydrogenase (EC 1.1.1.23)
  hisB (Pjdr2_0162): Imidazoleglycerol-phosphate dehydratase (EC 4.2.1.19)
  hisH (Pjdr2_0163): Imidazole glycerol phosphate synthase amidotransferase subunit (EC 2.4.2.-)
  hisF (Pjdr2_0164): Imidazole glycerol phosphate synthase cyclase subunit (EC 4.1.3.-)
  hisIE (Pjdr2_0165): Phosphoribosyl-AMP cyclohydrolase (EC 3.5.4.19) / Phosphoribosyl-ATP pyrophosphatase (EC 3.6.1.31)
  hisJ (Pjdr2_0166): Histidinol-phosphatase (EC 3.1.3.15)

Regulon: HisR regulon
Biological process: Histidine biosynthesis
Effector: Histidine
Regulator family: TrpR
Regulator locus tag: Pjdr2_0880
Regulog: HisR - Bacillales
